Reaction: S-adenosyl-L-homocysteine + 9 CO2 + Dihydromonacolin L-[acyl-carrier protein] + 11 NADP(+) + 9 CoA + 6 H2O = 9 malonyl-CoA + S-adenosyl-L-methionine + lovastatin nonaketide synthase + 11 NADPH
Not balanced or not checked.
Compounds:
- S-adenosyl-L-homocysteine (MNXM1102167; chebi:57856), C14H20N6O5S, charge 0, SMILES NC1=NC=NC2=C1N=CN2[C@@H]1O[C@H](CSCC[C@H]([NH3+])C(=O)[O-])[C@@H](O)[C@H]1O
- CO2 (MNXM13; chebi:16526), CO2, charge 0, SMILES O=C=O
- Dihydromonacolin L-[acyl-carrier protein] (MNXM148223; keggC:C21108), C19H31O3S*, charge 0, SMILES [*]SC(=O)C[C@H](O)C[C@H](O)CC[C@@H]1[C@H]2CC[C@@H](C)C[C@@H]2C=C[C@@H]1C
- NADP(+) (MNXM5; chebi:58349), C21H25N7O17P3, charge -3, SMILES NC(=O)C1=CC=C[N+]([C@@H]2O[C@H](COP(=O)([O-])OP(=O)([O-])OC[C@H]3O[C@@H](N4C=NC5=C4N=CN=C5N)[C@H](OP(=O)([O-])[O-])[C@@H]3O)[C@@H](O)[C@H]2O)=C1
- CoA (MNXM727276; chebi:57287), C21H32N7O16P3S, charge -4, SMILES CC(C)(COP(=O)([O-])OP(=O)([O-])OC[C@H]1O[C@@H](N2C=NC3=C2N=CN=C3N)[C@H](O)[C@@H]1OP(=O)([O-])[O-])[C@@H](O)C(=O)NCCC(=O)NCCS
- H2O (WATER; mnx:WATER), H2O, charge 0, SMILES [H]O[H]
- malonyl-CoA (MNXM1106093; chebi:57384), C24H33N7O19P3S, charge -5, SMILES CC(C)(COP(=O)([O-])OP(=O)([O-])OC[C@H]1O[C@@H](N2C=NC3=C2N=CN=C3N)[C@H](O)[C@@H]1OP(=O)([O-])[O-])[C@@H](O)C(=O)NCCC(=O)NCCSC(=O)CC(=O)[O-]
- S-adenosyl-L-methionine (MNXM1363767; chebi:59789), C15H23N6O5S, charge 1, SMILES C[S+](CC[C@H]([NH3+])C(=O)[O-])C[C@H]1O[C@@H](N2C=NC3=C2N=CN=C3N)[C@H](O)[C@@H]1O
- lovastatin nonaketide synthase (MNXM148329; metacycM:Lovastatin-nonaketide-synthase), H4S*, charge 0, SMILES [H]S[*]([H])([H])[H]
- NADPH (MNXM738702; chebi:57783), C21H26N7O17P3, charge -4, SMILES NC(=O)C1=CN([C@@H]2O[C@H](COP(=O)([O-])OP(=O)([O-])OC[C@H]3O[C@@H](N4C=NC5=C4N=CN=C5N)[C@H](OP(=O)([O-])[O-])[C@@H]3O)[C@@H](O)[C@H]2O)C=CC1

The same reaction in each source database:
- MetaCyc: S-adenosyl-L-methionine + 9 malonyl-CoA + lovastatin nonaketide synthase + 11 NADPH + 19 H+ => dihydromonacolin L-[lovastatin nonaketide synthase] + S-adenosyl-L-homocysteine + 9 CO2 + 9 coenzyme A + 6 H2O + 11 NADP+

Names: lovastatin nonaketide synthase
EC numbers: 2.3.1.161 (lovastatin nonaketide synthase)
Source identifiers: MetaCyc 2.3.1.161-RXN
MetaNetX MNXR115068
